OTC variants cause OTC deficiency

Organism: Homo sapiens
Source: Reactome R-HSA-9956522

Ornithine transcarbamylase (OTC) is a mitochondrial enzyme essential to the urea cycle that catalyzes the transfer of a carbamoyl group from carbamoyl phosphate (CP) to ornithine to form citrulline, enabling detoxification of ammonia in the liver and small intestine (reviewed in Couchet et al, 2021).
The gene encoding OTC has 10 exons and produces a 354‑amino‑acid precursor, processed to a 322‑amino‑acid mature enzyme organized as a homotrimer containing three active sites (Shi et al, 1998; Shi et al, 2000; Shi et al, 2001). An N-terminal leader sequence (~34 aa) is required for mitochondrial targeting (Horwich et al, 1984; Horwich et al, 1987). Several motifs have been identified in OTC that contribute to ornithine and carbamoyl phosphate binding and catalysis; there is additionally an SMG motif (serine 267, methionine 268 and glycine 269) that is thought to undergo conformational changes upon substrate binding to cap the active site (Shi et al, 1998; Shi et al, 2000; Shi et al, 2001; reviewed in Couchet et al, 2021).
Mutations in the OTC gene give rise to OTC deficiency (OTCD; OMIM 311250), the most common of the urea cycle disorders (reviewed in Couchet et al, 2021; Schmitt Ribas et al, 2022). OTC deficiency may present neonatally or later in development depending on the severity of the underlying mutation, and like most disorders of the urea cycle, is characterized by hyperammonemia with resulting neurological consequences (reviewed in Schmitt Ribas et al, 2022; Couchet et al, 2021).
Evidence (PubMed): 10813810, 34658931, 34665389, 3624306, 6372096, 9852088, 11237854

Part of: Diseases of the urea cycle
Contains the pathways:
- OTC leader sequence variants cause OTC deficiency
- OTC main chain variants cause OTC deficiency

Genes (sub-pathways included) (1): OTC